Pathway figure: Biosynthesis and Heterologous Production of Mycosporine-Like Amino Acid Palythines
Paper: Biosynthesis and Heterologous Production of Mycosporine-Like Amino Acid Palythines. Manyun Chen, et al. J Org Chem. ;86(16):11160-11168. PMC8905528, F1

Caption: (A) Chemical structure and maximal absorbance of representative mycosporine-like amino acid analogues. (B) The biosynthetic pathway of shinorine, porphyra-334, palythine-Ser, and palythine-Thr. The last arrow indicates a new biosynthetic step uncovered in this work.
